ID3 (Homo sapiens): relations recorded in PhosphoSitePlus

ID3 has its phosphorylation controlled by ATM [PMID 29026069]; CDK2 [PMID 9372912, 15321928, 21712546, 22617229, 23749302, 25090023 and 2 more]; PTK2B [PMID 9372912, 21712546, 22617229, 23749302, 25090023, 25159151 and 1 more].